Sertad2 (MGI:MGI:1931026)
Organism: Mus musculus
Type: Gene Ontology causal activity model

Annotated activities:
- Sertad2 acts causally upstream of or within positive regulation of DNA-templated transcription [direct assay: PMID 16098148]
- Sertad2 acts causally upstream of or within negative regulation of cell growth [sequence alignment: PMID 16098148]
- Sertad2 has protein binding; input Crebbp [physical interaction: PMID 16098148]
- Sertad2 has protein binding; input Ccna2 [physical interaction: PMID 11331592]
- Sertad2 has protein binding; input Trim24 [physical interaction: PMID 11331592]
- Sertad2 has protein binding; input Nfx1 [physical interaction: PMID 11331592]
- Sertad2 has protein binding; input Ep300 [physical interaction: PMID 11331592]
- Sertad2 has protein binding; input Tfdp1 [physical interaction: PMID 11331592]
- Sertad2 has protein binding; input Trim28 [physical interaction: PMID 11331592]
- Sertad2 has transcription coactivator activity [direct assay: PMID 11331592]
Other statements:
- Sertad2 (located in nucleus) [sequence alignment: PMID 16098148]